Biphenyl degradation in Rhodococcus globerulus

Class: Xenobiotic degradation

Sub-pathway: 2-hydroxy-2,4-pentadienoate and benzoate from biphenyl
Step 2 of 4: Cis-2,3-dihydrobiphenyl-2,3-diol dehydrogenase, gene bphB, UniProt P47230, EC 1.3.1.56
  (2R,3S)-3-phenylcyclohexa-3,5-diene-1,2-diol + NAD(+) = biphenyl-2,3-diol + NADH + H(+) [RHEA:17033]
Step 3 of 4: Biphenyl-2,3-diol 1,2-dioxygenase 1, gene bphC1, UniProt P47231, EC 1.13.11.39
  biphenyl-2,3-diol + O2 = 2-hydroxy-6-oxo-6-phenylhexa-2,4-dienoate + H(+) [RHEA:14413]
  Cofactors: Fe(2+)
Step 3 of 4: Biphenyl-2,3-diol 1,2-dioxygenase 2, gene bphC2, UniProt P47232, EC 1.13.11.39
  biphenyl-2,3-diol + O2 = 2-hydroxy-6-oxo-6-phenylhexa-2,4-dienoate + H(+) [RHEA:14413]
  Cofactors: Fe(2+)
Step 3 of 4: Biphenyl-2,3-diol 1,2-dioxygenase 3, gene bphC3, UniProt P47233, EC 1.13.11.39
  biphenyl-2,3-diol + O2 = 2-hydroxy-6-oxo-6-phenylhexa-2,4-dienoate + H(+) [RHEA:14413]
  Cofactors: Fe(2+)
